FGF22
Organism: Homo sapiens
Protein name: Fibroblast growth factor 22

Receptors in cell-cell communication lists:
1. FGFR2 (Fibroblast growth factor receptor 2): listed by Baccin 2019 (via LIANA), CellCall (via LIANA), CellChatDB (via LIANA), CellChatDB v2, CellPhoneDB v5, CellTalkDB, Cellinker (via LIANA), ConnectomeDB2025, EMBRACE (via LIANA), ICELLNET v2, LIANA consensus, LRdb, NicheNet v1, NicheNet v2, OmniPath ligrecextra, Ramilowski 2015, connectomeDB2020, iTALK; FGF signalling; secreted signaling; Signaling by Fibroblast growth factor; ligand-receptor; Growth factor: FGF family; secreted ligand; literature supported; stimulation; growth factor; PMID 4393358, 25772309, 16597617, 12591959, 8663044, 23331499
2. FGFR1 (Fibroblast growth factor receptor 1): listed by CellCall (via LIANA), CellTalkDB, ConnectomeDB2025, LIANA consensus, LRdb, NicheNet v1, NicheNet v2, connectomeDB2020; secreted ligand; predicted; PMID 16597617
3. FGFRL1 (Fibroblast growth factor receptor-like 1): listed by ConnectomeDB2025, ICELLNET v2, LIANA consensus, NicheNet v1, NicheNet v2, connectomeDB2020; Growth factor: FGF family; secreted ligand; predicted; PMID 19920134
4. PIK3CB (Phosphatidylinositol 4,5-bisphosphate 3-kinase catalytic subunit beta isoform): listed by NicheNet v1; predicted